HrcA regulon
Geobacter lovleyi SZ, RegPrecise 3

Biological process: Heat shock response
Effector: Heat shock
Regulator family: HrcA
Regulator locus tag: Glov_2831
Regulog: HrcA - Desulfuromonadales
Regulator type: Transcription factor
Regulation mode: repressor
Size: 8 genes in 4 operons
Method: comparative genomics reconstruction; positions are relative to the first gene's start codon

Regulated operons:
Operon groS-groL
  Site: TTAGCACTCACCGCTTTAGAGTGCTAG at -79 (score 6.9)
  groS (Glov_2928): Heat shock protein 60 family co-chaperone GroES
  groL (Glov_2929): Heat shock protein 60 family chaperone GroEL
Operon hrcA-grpE-dnaK-dnaJ
  Site: TTAGCACTCAAGTTTATAGAGTGCTAA at -79 (score 7.4)
  hrcA (Glov_2831): Heat shock response transcriptional regulator HrcA, HrcA family
  grpE (Glov_2830): Heat shock protein GrpE
  dnaK (Glov_2829): Chaperone protein DnaK
  dnaJ (Glov_2828): Chaperone protein DnaJ
Operon rpoH
  Site: TTAGCAGTCAGCACCATAGAGTGCTAA at -56 (score 7.1)
  rpoH (Glov_0181): Heat shock response RNA polymerase sigma factor RpoH (Sigma 32)
Operon rpoH
  Site: TTAGCAGTCTTGTGTGTCGAGTGCTAA at -51 (score 6.9)
  rpoH (Glov_1330): Heat shock response RNA polymerase sigma factor RpoH (Sigma 32)
